Trim32 (MGI:MGI:1917057)
GO-CAM causal activity model. Organism: Mus musculus.

Annotated activities:
- Trim32 has identical protein binding; input Trim32 [physical interaction: PMID 11331580]
- Trim32 acts causally upstream of or within protein ubiquitination [direct assay: PMID 16243356]
- Trim32 acts causally upstream of or within axon development (occurs in L4 ventral root) [mutant phenotype: PMID 19155210]
- Trim32 acts causally upstream of or within positive regulation of striated muscle cell differentiation (occurs in skeletal muscle satellite cell) [mutant phenotype: PMID 22299041]
- Trim32 acts causally upstream of or within tissue homeostasis (occurs in tibialis anterior) [mutant phenotype: PMID 19155210]
- Trim32 acts causally upstream of or within positive regulation of interleukin-17-mediated signaling pathway (occurs in keratinocyte) [mutant phenotype: PMID 20054338]
- Trim32 acts causally upstream of or within positive regulation of striated muscle cell differentiation (occurs in muscle precursor cell) [mutant phenotype: PMID 22299041]
- Trim32 acts causally upstream of or within positive regulation of tumor necrosis factor-mediated signaling pathway (occurs in keratinocyte) [mutant phenotype: PMID 20054338]
- Trim32 acts causally upstream of or within positive regulation of chemokine (C-C motif) ligand 20 production (occurs in keratinocyte) [mutant phenotype: PMID 20054338]
- Trim32 acts causally upstream of or within muscle cell cellular homeostasis [mutant phenotype: PMID 21775502]
- Trim32 acts causally upstream of or within tissue homeostasis (occurs in soleus) [mutant phenotype: PMID 19155210]
- Trim32 acts causally upstream of or within positive regulation of protein catabolic process [direct assay: PMID 16243356]
- Trim32 acts causally upstream of or within actin ubiquitination (occurs in skeletal muscle) [direct assay: PMID 16243356]
- Trim32 acts causally upstream of or within protein polyubiquitination (occurs in muscle precursor cell; input Myc) [mutant phenotype: PMID 22299041]
- Trim32 has myosin binding; input Myh9 [physical interaction: PMID 16243356]
- Trim32 has translation initiation factor binding; input Eif4a2 [physical interaction: PMID 16243356]
- Trim32 has ubiquitin protein ligase activity [direct assay: PMID 16243356]
- Trim32 has ubiquitin protein ligase activity; input Myc [direct assay: PMID 19269368]
- Trim32 has ubiquitin-protein transferase activity; input Myc; occurs in muscle precursor cell [mutant phenotype: PMID 22299041]
Other statements:
- Trim32 (located in nucleus) [direct assay: PMID 11331580]
- Trim32 (located in striated muscle myosin thick filament) [direct assay: PMID 16243356]